MNXR153428: 3 hydroxyacyl CoA dehydratase 3 hydroxyhexacosyl CoA peroxisomal

Reaction: Trans Hexacos 2 enoyl CoA (MNXM726926) + H2O (WATER) = S 3 Hydroxyhexacosyl CoA (MNXM91798)
Not balanced or not checked.
Compounds:
- Trans Hexacos 2 enoyl CoA (MNXM726926; biggM:hxc2coa)
- H2O (WATER; mnx:WATER), H2O, charge 0, SMILES [H]O[H]
- S 3 Hydroxyhexacosyl CoA (MNXM91798; biggM:3hxccoa)
EC numbers: 4.2.1.17 (enoyl-CoA hydratase)

The same reaction in each source database:
- BiGG ECOAH11p (3 hydroxyacyl CoA dehydratase 3 hydroxyhexacosyl CoA peroxisomal): S  3 Hydroxyhexacosyl CoA C47H82N7O18P3S = H2O H2O + Trans Hexacos 2 enoyl CoA C47H80N7O17P3S
